Pathway figure: Functional Relationships by Gene Ontology (GO) Enrichment Analysis of Protein Regulation Networks and Phosphorylation Regulation Networks
Paper: Investigation of Proteomic and Phosphoproteomic Responses to Signaling Network Perturbations Reveals Functional Pathway Organizations in Yeast. Jiaming Li, et al. Cell Rep. ;29(7):2092-2104.e4. PMC7382779, Figure 4
Candidate Homo sapiens genes, from OCR of the figure and alias matching: MT-TA, ASTE1, SM1, ENO1, PGK1, TPI1

Caption: For each kinase and phosphatase, GO categories enriched among their regulated proteins or phosphoproteins were computed.(A) Part of the enrichment analysis results on protein effectors using the Uniprot biological pathways database (see for full results). Cells with black borders indicate kinases and phosphatases for which known pathways were enriched in their protein effectors.(B) Part of the enrichment analysis results on phosphoprotein effectors using the Uniprot biological pathways database (see for full results). Cells with black borders are the same as in (A).(C) Examples showed functionally related kinases and phosphatases in regulating proteins involved in glucose import, ergosterol biosynthesis, and proteasome.(D) Examples of subnetworks of kinases and phosphatases coordinately modulating the TOR signaling pathway and glycolysis.See also and and .
